# Methylophiopogonone A
KEGG compound C17473

## Properties
  Formula: C19H16O6
  Exact mass: 340.0947
  Mol weight: 340.33

## Cross-references
  PubChem: 96023821
  ChEBI: 81115
  KNApSAcK: C00037502
